Reaction: retinol: NADP+ oxidoreductase
KEGG reaction R08379

## Equation
Retinol + NADP+ <=> Retinal + NADPH + H+

## Compounds
- NADPH (C00005, C21H30N7O17P3)
- NADP+ (C00006, C21H29N7O17P3)
- H+ (C00080, H)
- Retinal (C00376, C20H28O)
- Retinol (C00473, C20H30O)

## Substrate-product pairs
- NADPH / NADP+ (RC00001)
- Retinal / Retinol (RC00649)

## Pathways
- Retinol metabolism (map00830)
- Metabolic pathways (map01100)
- Biosynthesis of cofactors (map01240)

## Enzymes
- NADP-retinol dehydrogenase (EC 1.1.1.300)
- (EC 1.1.1.-)

## Orthologs
- short-chain dehydrogenase/reductase 3 (DHRS3, K11146): human DHRS3
- dehydrogenase/reductase SDR family member 4 (DHRS4, K11147): human DHRS4, DHRS4L1; Arabidopsis IBR1
- retinol dehydrogenase 8 (RDH8, K11150): human RDH8
- retinol dehydrogenase 10 (RDH10, K11151): human RDH10
- retinol dehydrogenase 11 (RDH11, K11152): human RDH11
- retinol dehydrogenase 12 (RDH12, K11153): human RDH12
- retinol dehydrogenase 13 (RDH13, K11161): human RDH13

## Cross-references
- RHEA: 25036
